Differentially expressed genes (DEGs) were identified in the nectar secretion pathway as well as genes involved in sucrose production, transport, and hydrolysis in Taraxacum
Unraveling the Nectar Secretion Pathway and Floral-Specific Expression of SWEET and CWIV Genes in Five Dandelion Species Through RNA Sequencing. Sivagami-Jean Claude, et al. Plants (Basel). 2025 Jun;14(11). PMC12156968, F4

Differentially expressed genes (DEGs) were identified in the nectar secretion pathway as well as genes involved in sucrose production, transport, and hydrolysis in Taraxacum. The following genes were examined: HXE, hexokinase 1/2; PGM2, phosphoglucomutase 2; UGP, UTP-glucose-1-phosphatase; SPSA2, sucrose phosphate synthase 2; SUS1, sucrose transport1,3,5; CWIN, cell wall invertase 4. The sucrose metabolic pathway was constructed using the Plant Metabolic Network (PMN). Most genes associated with nectar secretion were up-regulated in Taraxacum. Detailed DEG analysis and transcripts of sucrose biosynthesis are provided in Supplementary Table S6. The species examined include tha: T. hallaisanense; tmo: T. mongolicum; toh: T. ohwianum; tof: T. officinale; and tco: T. coreanum
